MNXR167209: reaction in the MetaNetX namespace

Reaction: (5Z,8Z,11Z,14Z)-eicosatetraenoyl-CoA (MNXM1104493) + 1-octadecanoyl-sn-glycero-3-phospho-(1D-myo-inositol) (MNXM1106088) = 1-octadecanoyl-2-(5Z,8Z,11Z,14Z-eicosatetraenoyl)-sn-glycero-3-phospho-(1D-myo-inositol) (MNXM680603) + CoA (MNXM727276)
Mass and charge balanced.
Compounds:
- (5Z,8Z,11Z,14Z)-eicosatetraenoyl-CoA (MNXM1104493; chebi:57368), C41H62N7O17P3S, charge -4, SMILES CCCCC/C=C\C/C=C\C/C=C\C/C=C\CCCC(=O)SCCNC(=O)CCNC(=O)[C@H](O)C(C)(C)COP(=O)([O-])OP(=O)([O-])OC[C@H]1O[C@@H](N2C=NC3=C2N=CN=C3N)[C@H](O)[C@@H]1OP(=O)([O-])[O-]
- 1-octadecanoyl-sn-glycero-3-phospho-(1D-myo-inositol) (MNXM1106088; chebi:74243), C27H52O12P, charge -1, SMILES CCCCCCCCCCCCCCCCCC(=O)OC[C@@H](O)COP(=O)([O-])O[C@@H]1[C@H](O)[C@H](O)[C@@H](O)[C@H](O)[C@H]1O
- 1-octadecanoyl-2-(5Z,8Z,11Z,14Z-eicosatetraenoyl)-sn-glycero-3-phospho-(1D-myo-inositol) (MNXM680603; chebi:133606), C47H82O13P, charge -1, SMILES CCCCC/C=C\C/C=C\C/C=C\C/C=C\CCCC(=O)O[C@H](COC(=O)CCCCCCCCCCCCCCCCC)COP(=O)([O-])O[C@@H]1[C@H](O)[C@H](O)[C@@H](O)[C@H](O)[C@H]1O
- CoA (MNXM727276; chebi:57287), C21H32N7O16P3S, charge -4, SMILES CC(C)(COP(=O)([O-])OP(=O)([O-])OC[C@H]1O[C@@H](N2C=NC3=C2N=CN=C3N)[C@H](O)[C@@H]1OP(=O)([O-])[O-])[C@@H](O)C(=O)NCCC(=O)NCCS

The same reaction in each source database:
- Rhea 36835: 1-octadecanoyl-sn-glycero-3-phospho-(1D-myo-inositol) + (5Z,8Z,11Z,14Z)-eicosatetraenoyl-CoA = 1-octadecanoyl-2-(5Z,8Z,11Z,14Z-eicosatetraenoyl)-sn-glycero-3-phospho-(1D-myo-inositol) + CoA
